Pathway: AMP biosynthesis via de novo pathway
Organism: Leishmania major

Class: Purine metabolism

Sub-pathway: AMP from IMP
Step 1 of 2: Adenylosuccinate synthetase, gene LmjF13.1190, UniProt Q4QG35, EC 6.3.4.4
  IMP + L-aspartate + GTP = N(6)-(1,2-dicarboxyethyl)-AMP + GDP + phosphate + 2 H(+) [RHEA:15753]
  Cofactors: Mg(2+)
  Location: Cytoplasm
  Function: Plays an important role in the salvage pathway for purine nucleotide biosynthesis. Catalyzes the first committed step in the biosynthesis of AMP from IMP (By similarity).
  Evidence for the pathway: by sequence model
